Reactions and enzymes of one metabolic pathway
- endo-1,4-beta-xylanase (EC 3.2.1.8) [Arabidopsis thaliana XYN1, XYN2, XYN3, XYN4, At4g33820, XYN5; Bacillus subtilis subsp. subtilis str. 168 xynA];  (EC 3.2.1.M32);  (EC 3.2.1.M34);  (EC 3.2.1.M35): (1rarr4)-beta-D-xylan + H2O = (1->4)-beta-D-xylan oligosaccharide
   note: natural substrates, generic, polymer
   ids: MetaCyc 3.2.1.8-RXN
- xylan 1,4-beta-xylosidase (EC 3.2.1.37) [Escherichia coli K-12 yagH; Arabidopsis thaliana BXL4; Bacillus subtilis subsp. subtilis str. 168 xynB]: (1->4)-beta-D-xylan oligosaccharide + H2O = D-xylopyranose
   note: natural substrates, generic, polymer
   ids: MetaCyc 3.2.1.37-RXN
Gene names in square brackets are Swiss-Prot proteins with that EC number.

Pathway: (1,4)-beta-D-xylan degradation (MetaCyc pathway; reactions matched in BKMS-react)